Relations of Homo sapiens SPON2 in Comparative Toxicogenomics Database, through Pathway Commons
Gene-to-gene relations here were derived automatically, often by joining two papers through a shared chemical. They need not mean that one gene acts on the other.

SPON2 has its expression controlled by NOG [PMID 27188386]; PPARA [PMID 19710929].
SPON2 is affected by 17beta-hydroxy-17-methylestra-4,9,11-trien-3-one [PMID 17010196]; 2,3,7,8-tetrachlorodibenzodioxine [PMID 19770486, 21570461, 22298810, 26238291, 28922406, 33387578]; 3-methylcholanthrene [PMID 20348232]; Arsenic Trioxide [PMID 19128835]; S-(1,2-dichlorovinyl)-L-cysteine [PMID 35811015]; aflatoxin B1 [PMID 27153756]; aldehyde [PMID 25014914]; all-trans-retinoic acid [PMID 16249480, 23830798]; aristolochic acid A [PMID 33212167]; benzo[a]pyrene [PMID 19770486, 21569818, 22316170, 22342234, 26238291, 26314263 and 2 more]; benzo[a]pyrene diol epoxide I [PMID 26238291]; bisphenol A [PMID 25047013, 27685785, 29275510, 30951980, 32156529, 34585602]; bisphenol F [PMID 31601247]; butanal [PMID 26079696]; cadmium atom [PMID 24376830]; cadmium dichloride [PMID 21457566]; calcitriol [PMID 26485663]; cyclosporin A [PMID 19770486, 20106945, 25562108, 27989131]; dicrotophos [PMID 28302478]; dorsomorphin [PMID 27188386]; ethyl methanesulfonate [PMID 23649840]; fulvestrant [PMID 31601247]; lipopolysaccharide [PMID 18192897, 35811015]; nickel atom [PMID 23195993, 25583101]; ochratoxin A [PMID 26314263, 29098329].
SPON2 is affected by paracetamol [PMID 21420995, 22230336, 26690555, 29067470, 33387578]; pentanal [PMID 26079696]; perfluorooctanoic acid [PMID 36326898]; phenylmercury acetate [PMID 26272509, 27188386]; pirinixic acid [PMID 19710929]; progesterone [PMID 18070364]; propanal [PMID 26079696]; quinolin-8-ol [PMID 21632981]; silicon dioxide [PMID 23806026, 25895662]; simvastatin [PMID 17428261]; sodium arsenite [PMID 29301061]; sulforaphane [PMID 31838189]; triclosan [PMID 30510588]; urethane [PMID 28818685]; valproic acid [PMID 17292431, 17963808, 23179753, 24383497, 25979313, 26272509 and 2 more].
SPON2 is in a complex with AHR.